Reactions with no subsystem in Zymomonas mobilis (part 3 of 5)
Subsystem of Zymomonas mobilis ZM4 (BioModels BIOMD0000001088), a genome-scale metabolic model of Zymomonas mobilis. It holds 346 reactions and 187 genes.

137. 4-hydroxybenzoate octaprenyltransferase, EC 2.5.1.39
   4-Hydroxybenzoate; Hydroxybenzoic acid; 4-Hydroxybenzoic acid; Hydroxybenzenecarboxylic acid + all-trans-Hexaprenyl diphosphate ⇌ Diphosphate; Diphosphoric acid; Pyrophosphate; Pyrophosphoric acid; PPi + 3-Hexaprenyl-4-hydroxybenzoate; 3-Hexaprenyl-4-hydroxybenzoic acid  (cytoplasm)
   Genes: Q5NML7

138. 4-hydroxybenzoate polyprenyltransferase, EC 2.5.1.39
   H+;Hydron + 4-Hydroxybenzoate; Hydroxybenzoic acid; 4-Hydroxybenzoic acid; Hydroxybenzenecarboxylic acid + all-trans-Nonaprenyl diphosphate; Solanesyl pyrophosphate; Solanesyl diphosphate ⇌ Diphosphate; Diphosphoric acid; Pyrophosphate; Pyrophosphoric acid; PPi + 3-Nonaprenyl-4-hydroxybenzoate; Nonaprenyl-4-hydroxybenzoate  (cytoplasm)
   Genes: Q5NML7

139. hydroxysqualene synthase, EC 4.2.3.156
   H2O;Water + Presqualene diphosphate ⇌ Diphosphate; Diphosphoric acid; Pyrophosphate; Pyrophosphoric acid; PPi + Hydroxysqualene;12-Hydroxysqualene  (cytoplasm)
   Genes: Q5NP67

140. presqualene diphosphate synthase, EC 2.5.1.103
   2 trans,trans-Farnesyl diphosphate; Farnesyl diphosphate; Farnesyl pyrophosphate; 2-trans,6-trans-Farnesyl diphosphate; (2E,6E)-Farnesyl diphosphate ⇌ Diphosphate; Diphosphoric acid; Pyrophosphate; Pyrophosphoric acid; PPi + Presqualene diphosphate  (cytoplasm)
   Genes: H2VFR7

141. nucleoside-triphosphate pyrophosphatase, EC 3.6.1.19
   H2O;Water + 6-Mercaptopurine ribonucleoside triphosphate; 6-Thioinosine-5'-triphosphate ⇌ Diphosphate; Diphosphoric acid; Pyrophosphate; Pyrophosphoric acid; PPi + 3 H+;Hydron + 6-Thioinosine-5'-monophosphate; 9-(5-Phospho-1-ribofuranosyl)-6-mercaptopurine  (cytoplasm)
   Genes: Q5NNJ1

142. tryptophanyl-tRNA synthetase, EC 6.1.1.2
   ATP; Adenosine 5'-triphosphate + L-Tryptophan; Tryptophan; (S)-alpha-Amino-beta-(3-indolyl)-propionic acid + tRNA(Trp) ⇌ Diphosphate; Diphosphoric acid; Pyrophosphate; Pyrophosphoric acid; PPi + AMP; Adenosine 5'-monophosphate; Adenylic acid; Adenylate; 5'-AMP; 5'-Adenylic acid; 5'-Adenosine monophosphate; Adenosine 5'-phosphate + L-Tryptophanyl-tRNA(Trp)  (cytoplasm)

143. valyl-tRNA synthetase, EC 6.1.1.9
   ATP; Adenosine 5'-triphosphate + L-Valine; 2-Amino-3-methylbutyric acid + tRNA(Val) ⇌ Diphosphate; Diphosphoric acid; Pyrophosphate; Pyrophosphoric acid; PPi + AMP; Adenosine 5'-monophosphate; Adenylic acid; Adenylate; 5'-AMP; 5'-Adenylic acid; 5'-Adenosine monophosphate; Adenosine 5'-phosphate + H+;Hydron + L-Valyl-tRNA(Val)  (cytoplasm)
   Genes: Q5NLA8

144. phosphoadenosine phosphosulfate reductase, EC 1.8.4.10
   Adenylyl sulfate; Adenosine 5'-phosphosulfate; APS; 5'-Adenylyl sulfate + Thioredoxin; Reduced thioredoxin ⇌ AMP; Adenosine 5'-monophosphate; Adenylic acid; Adenylate; 5'-AMP; 5'-Adenylic acid; 5'-Adenosine monophosphate; Adenosine 5'-phosphate + 2 H+;Hydron + Sulfite; Sulfurous acid + Thioredoxin disulfide; Oxidized thioredoxin; Thioredoxin sulfide  (cytoplasm)
   Genes: Q5NRM3

145. UDP-glucuronate 4-epimerase, EC 5.1.3.6
   H+;Hydron + UDP-glucuronate; UDPglucuronate; UDP-D-glucuronate; UDP-alpha-D-glucuronate ⇌ UDP-D-galacturonate; UDPgalacturonate  (cytoplasm)
   Genes: Q5NNZ5

146. glyoxalate carboligase, EC 4.1.1.47
   2 Glyoxylate; Glyoxalate; Glyoxylic acid + H+;Hydron → CO2; Carbon dioxide + 2-Hydroxy-3-oxopropanoate;Tartronate semialdehyde  (cytoplasm)

147. dethiobiotin synthetase, EC 6.3.3.3
   ATP; Adenosine 5'-triphosphate + CO2; Carbon dioxide + 7,8-Diaminononanoate; 7,8-Diaminopelargonic acid; DAPA → ADP; Adenosine 5'-diphosphate + Orthophosphate; Phosphate; Phosphoric acid; Orthophosphoric acid + 3 H+;Hydron + Dethiobiotin; Desthiobiotin  (cytoplasm)
   Genes: Q5NL71

148. acetolactate decarboxylase, EC 4.1.1.5
   H+;Hydron + (S)-2-Acetolactate; (S)-2-Hydroxy-2-methyl-3-oxobutanoate; (2S)-2-Hydroxy-2-methyl-3-oxobutanoate → CO2; Carbon dioxide + (R)-Acetoin; (R)-2-Acetoin; (R)-3-Hydroxy-2-butanone; (R)-Dimethylketol; (R)-3-Hydroxybutan-2-one  (cytoplasm)

149. serine 3-dehydrogenase (NADP+), EC 1.1.1.276
   NADP+; NADP; Nicotinamide adenine dinucleotide phosphate; beta-Nicotinamide adenine dinucleotide phosphate; TPN; Triphosphopyridine nucleotide; beta-NADP+ + L-Serine; L-2-Amino-3-hydroxypropionic acid; L-3-Hydroxy-alanine; Serine ⇌ NADPH; TPNH; Reduced nicotinamide adenine dinucleotide phosphate + CO2; Carbon dioxide + Aminoacetaldehyde; 2-Aminoacetaldehyde  (cytoplasm)
   Genes: Q5NR04

150. 2-octaprenyl-6-methoxyphenol hydroxylase, EC 1.14.13.-
   NADPH; TPNH; Reduced nicotinamide adenine dinucleotide phosphate + Oxygen; + H+;Hydron + 2-Octaprenyl-6-methoxyphenol → H2O;Water + NADP+; NADP; Nicotinamide adenine dinucleotide phosphate; beta-Nicotinamide adenine dinucleotide phosphate; TPN; Triphosphopyridine nucleotide; beta-NADP+ + 2-Octaprenyl-6-methoxy-1,4-benzoquinone  (cytoplasm)
   Genes: Q5NLT3

151. phosphoadenylate 3'- nucleotidase, EC 3.1.3.7
   H2O;Water + Adenosine 3',5'-bisphosphate; PAP; 3'-Phosphoadenylate; Phosphoadenosine phosphate → Orthophosphate; Phosphate; Phosphoric acid; Orthophosphoric acid + AMP; Adenosine 5'-monophosphate; Adenylic acid; Adenylate; 5'-AMP; 5'-Adenylic acid; 5'-Adenosine monophosphate; Adenosine 5'-phosphate  (cytoplasm)
   Genes: Q5NPK2

152. 3-hydroxyacyl-[acyl-carrier-protein] dehydratase, EC 4.2.1.59
   3-Hydroxyglutaryl-[acp] methyl ester; 3-Hydroxyglutaryl-[acyl-carrier protein] methyl ester ⇌ H2O;Water + Enoylglutaryl-[acp] methyl ester; Enoylglutaryl-[acyl-carrier protein] methyl ester  (cytoplasm)
   Genes: Q9X5F5

153. 3-hydroxyacyl-[acyl-carrier-protein] dehydratase, EC 4.2.1.59
   3-Hydroxypimeloyl-[acp] methyl ester; 3-Hydroxypimeloyl-[acyl-carrier protein] methyl ester ⇌ H2O;Water + Enoylpimeloyl-[acp] methyl ester; Enoylpimeloyl-[acyl-carrier protein] methyl ester  (cytoplasm)
   Genes: Q9X5F5

154. phosphatidylglycerophosphatase, EC 3.1.3.27
   H2O;Water + Phosphatidylglycerophosphate; 3(3-sn-Phosphatidyl)-sn-glycerol 1-phosphate; 3(3-Phosphatidyl-)L-glycerol 1-phosphate; 1,2-Diacyl-sn-glycero-3-phospho-sn-glycerol 3'-phosphate → Orthophosphate; Phosphate; Phosphoric acid; Orthophosphoric acid + Phosphatidylglycerol; 3-(3-sn-Phosphatidyl)glycerol; 3(3-Phosphatidyl-)glycerol; PtdGro  (cytoplasm)

155. cardiolipin synthase, EC 2.7.8.41
   CDP-diacylglycerol; CDP-1,2-diacylglycerol; 1,2-Diacyl-sn-glycero-3-cytidine-5'-diphosphate + Phosphatidylglycerol; 3-(3-sn-Phosphatidyl)glycerol; 3(3-Phosphatidyl-)glycerol; PtdGro → CMP; Cytidine-5'-monophosphate; Cytidylic acid + H+;Hydron + Cardiolipin(biomass component); Diphosphatidylglycerol; 1',3'-Bis(1,2-diacyl-sn-glycero-3-phospho)-sn-glycerol  (cytoplasm)
   Genes: Q5NQR6

156. R10
   H+;Hydron + cis-octadec-11-enoyl-[acyl-carrier protein] (n-C18:1) → Nonadecanoyl-[acyl-carrier protein]  (cytoplasm)

157. R36
   1.235 sn-Glycerol 3-phosphate; Glycerophosphoric acid; D-Glycerol 1-phosphate + 0.111 Octadecanoyl-[acyl-carrier protein]; Stearoyl-[acyl-carrier protein] + 0.408 Dodecanoyl-[acyl-carrier protein] + 0.445 Tetradecanoyl-[acp]; Tetradecanoyl-[acyl-carrier protein]; Myristoyl-[acyl-carrier protein] + 0.556 Hexadecanoyl-[acp]; Hexadecanoyl-[acyl-carrier protein]; Palmitoyl-[acyl-carrier protein] + 0.222 cis-tetradec-7-enoyl-[acyl-carrier protein] (n-C14:1) + 0.593 cis-hexadec-9-enoyl-[acyl-carrier protein] (n-C16:1) + 1.112 cis-octadec-11-enoyl-[acyl-carrier protein] (n-C18:1) + 0.259 Nonadecanoyl-[acyl-carrier protein] → 1.235 Orthophosphate; Phosphate; Phosphoric acid; Orthophosphoric acid + 3.705 Acyl-carrier protein; ACP; [Acyl-carrier protein]; Holo-[acyl-carrier protein] + Triacylglycerol; Triglyceride  (cytoplasm)

158. glycerol-3-phosphate acyltransferase PlsX or glycerol-3-phosphate acyltransferase PlsY, EC 2.3.1.15
   H+;Hydron + sn-Glycerol 3-phosphate; Glycerophosphoric acid; D-Glycerol 1-phosphate + Acyl-[acyl-carrier protein] ⇌ Acyl-carrier protein; ACP; [Acyl-carrier protein]; Holo-[acyl-carrier protein] + 1-Acyl-sn-glycerol 3-phosphate; 2-Lysophosphatidate; Lysophosphatidate; Lysophosphatidic acid  (cytoplasm)
   Genes: Q5NL86 or Q5NN91

159. 1-acyl-sn-glycerol-3-phosphate acyltransferase, EC 2.3.1.51
   Acyl-[acyl-carrier protein] + 1-Acyl-sn-glycerol 3-phosphate; 2-Lysophosphatidate; Lysophosphatidate; Lysophosphatidic acid ⇌ 3 H+;Hydron + Acyl-carrier protein; ACP; [Acyl-carrier protein]; Holo-[acyl-carrier protein] + Phosphatidate; Phosphatidic acid; 1,2-Diacyl-sn-glycerol 3-phosphate; 3-sn-Phosphatidate  (cytoplasm)
   Genes: Q5NQG1

160. 3-oxoacyl-[acyl-carrier-protein] synthase II, EC 2.3.1.179
   H+;Hydron + Malonyl-[acyl-carrier protein]; Malonyl-[acp] + Glutaryl-[acp] methyl ester; Glutaryl-[acyl-carrier protein] methyl ester → CO2; Carbon dioxide + Acyl-carrier protein; ACP; [Acyl-carrier protein]; Holo-[acyl-carrier protein] + 3-Ketopimeloyl-[acp] methyl ester; 3-Ketopimeloyl-[acyl-carrier protein] methyl ester  (cytoplasm)
   Genes: Q5NN08

161. 4-carboxymuconolactone decarboxylase, EC 4.1.1.44
   2-Carboxy-2,5-dihydro-5-oxofuran-2-acetate;5-Carboxy-2,5-dihydro-2-oxofuran-5-acetate;4-Carboxymuconolactone;gamma-Carboxymuconolactone ⇌ CO2; Carbon dioxide + 2-Oxo-2,3-dihydrofuran-5-acetate; 3-Oxoadipate enol-lactone; 4,5-Dihydro-5-oxofuran-2-acetate; 5-Oxo-4,5-dihydrofuran-2-acetate  (cytoplasm)
   Genes: ZMOp33x017

162. 3-oxoadipate enol-lactonase, EC 3.1.1.24
   H2O;Water + 2-Oxo-2,3-dihydrofuran-5-acetate; 3-Oxoadipate enol-lactone; 4,5-Dihydro-5-oxofuran-2-acetate; 5-Oxo-4,5-dihydrofuran-2-acetate → 3-Oxoadipate; 3-Oxoadipic acid; 3-Keto-adipate  (cytoplasm)
   Genes: Q5NRH7

163. R37
   0.167 NAD+; NAD; Nicotinamide adenine dinucleotide; DPN; Diphosphopyridine nucleotide; Nadide; beta-NAD+ + 0.149 NADP+; NADP; Nicotinamide adenine dinucleotide phosphate; beta-Nicotinamide adenine dinucleotide phosphate; TPN; Triphosphopyridine nucleotide; beta-NADP+ + 0.145 CoA; Coenzyme A; CoA-SH + 0.141 FAD; Flavin adenine dinucleotide + 0.243 FMN; Riboflavin-5-phosphate; Flavin mononucleotide + 0.249 Tetrahydrofolate; 5,6,7,8-Tetrahydrofolate; Tetrahydrofolic acid; THF; (6S)-Tetrahydrofolate; (6S)-Tetrahydrofolic acid; (6S)-THFA + 1.26 Putrescine; 1,4-Butanediamine; 1,4-Diaminobutane; Tetramethylenediamine; Butane-1,4-diamine + 0.01 Acyl-carrier protein; ACP; [Acyl-carrier protein]; Holo-[acyl-carrier protein] + 0.765 Spermidine; N-(3-Aminopropyl)-1,4-butane-diamine → SMALL_MOLECULES  (cytoplasm)

164. phosphatidate cytidyltransferase, EC 2.7.7.41
   CTP; Cytidine 5'-triphosphate; Cytidine triphosphate + 3 H+;Hydron + Phosphatidate; Phosphatidic acid; 1,2-Diacyl-sn-glycerol 3-phosphate; 3-sn-Phosphatidate → Diphosphate; Diphosphoric acid; Pyrophosphate; Pyrophosphoric acid; PPi + CDP-diacylglycerol; CDP-1,2-diacylglycerol; 1,2-Diacyl-sn-glycero-3-cytidine-5'-diphosphate  (cytoplasm)
   Genes: Q5NND5

165. phosphatidylinositol synthase, EC 2.7.8.11
   myo-Inositol; D-myo-Inositol; 1D-myo-Inositol; L-myo-Inositol; 1L-myo-Inositol; meso-Inositol; Inositol; Dambose; Cyclohexitol; Meat sugar; Bios I + CDP-diacylglycerol; CDP-1,2-diacylglycerol; 1,2-Diacyl-sn-glycero-3-cytidine-5'-diphosphate → CMP; Cytidine-5'-monophosphate; Cytidylic acid + 2 H+;Hydron + 1-Phosphatidyl-D-myo-inositol; 1-Phosphatidyl-1D-myo-inositol; 1-Phosphatidyl-myo-inositol; Phosphatidyl-1D-myo-inositol; (3-Phosphatidyl)-1-D-inositol; 1,2-Diacyl-sn-glycero-3-phosphoinositol; Phosphatidylinositol  (cytoplasm)

166. phosphatidylserine decarboxylase, EC 4.1.1.65
   H+;Hydron + Phosphatidylserine; Phosphatidyl-L-serine; 1,2-Diacyl-sn-glycerol 3-phospho-L-serine; 3-O-sn-Phosphatidyl-L-serine; O3-Phosphatidyl-L-serine; L-1-Phosphatidylserine → CO2; Carbon dioxide + Phosphatidylethanolamine; (3-Phosphatidyl)ethanolamine; (3-Phosphatidyl)-ethanolamine; Cephalin; O-(1-beta-Acyl-2-acyl-sn-glycero-3-phospho)ethanolamine; 1-Acyl-2-acyl-sn-glycero-3-phosphoethanolamine; L-1-Phosphatidylethanolamine  (cytoplasm)
   Genes: Q9X5E3

167. phosphatidylethanolamine N-methyltransferase, EC 2.1.1.17
   S-Adenosyl-L-methionine; S-Adenosylmethionine; AdoMet; SAM + Phosphatidylethanolamine; (3-Phosphatidyl)ethanolamine; (3-Phosphatidyl)-ethanolamine; Cephalin; O-(1-beta-Acyl-2-acyl-sn-glycero-3-phospho)ethanolamine; 1-Acyl-2-acyl-sn-glycero-3-phosphoethanolamine; L-1-Phosphatidylethanolamine → S-Adenosyl-L-homocysteine; S-Adenosylhomocysteine + H+;Hydron + Phosphatidyl-N-methylethanolamine  (cytoplasm)
   Genes: Q5NPG0

168. pyruvate kinase, EC 2.7.1.40
   Pyruvate; Pyruvic acid; 2-Oxopropanoate; 2-Oxopropanoic acid; Pyroracemic acid + ITP; Inosine 5'-triphosphate; Inosine triphosphate; Inosine tripolyphosphate ⇌ Phosphoenolpyruvate; Phosphoenolpyruvic acid; PEP + H+;Hydron + IDP; Inosine 5'-diphosphate; Inosine diphosphate  (cytoplasm)
   Genes: Q5NR78

169. pyruvate kinase, EC 2.7.1.40
   Pyruvate; Pyruvic acid; 2-Oxopropanoate; 2-Oxopropanoic acid; Pyroracemic acid + CTP; Cytidine 5'-triphosphate; Cytidine triphosphate ⇌ Phosphoenolpyruvate; Phosphoenolpyruvic acid; PEP + H+;Hydron + CDP; Cytidine 5'-diphosphate; Cytidine diphosphate  (cytoplasm)
   Genes: Q5NR78

170. pyruvate kinase, EC 2.7.1.40
   Pyruvate; Pyruvic acid; 2-Oxopropanoate; 2-Oxopropanoic acid; Pyroracemic acid + UTP; Uridine 5'-triphosphate; Uridine triphosphate ⇌ UDP; Uridine 5'-diphosphate + Phosphoenolpyruvate; Phosphoenolpyruvic acid; PEP + H+;Hydron  (cytoplasm)
   Genes: Q5NR78

171. cellulose synthase (UDP-forming), EC 2.4.1.12
   UDP-glucose; UDPglucose; UDP-D-glucose; Uridine diphosphate glucose; UDP-alpha-D-glucose + Cellulose, (1,4-beta-D-Glucosyl)n; 1,4-beta-D-Glucan; Microcrystalline cellulose ⇌ UDP; Uridine 5'-diphosphate + H+;Hydron + Cellulose, (1,4-beta-D-Glucosyl)n+1;  (cytoplasm)
   Genes: Q5NNK3

172. aspartate 4-decarboxylase, EC 4.1.1.12
   L-Aspartate; L-Aspartic acid; 2-Aminosuccinic acid; L-Asp + H+;Hydron → CO2; Carbon dioxide + L-Alanine; L-2-Aminopropionic acid; L-alpha-Alanine  (cytoplasm)
   Genes: Q5NLV4

173. L-alanine transaminase
   Pyridoxal phosphate; Pyridoxal 5-phosphate; Pyridoxal 5'-phosphate; PLP + L-Alanine; L-2-Aminopropionic acid; L-alpha-Alanine → Pyruvate; Pyruvic acid; 2-Oxopropanoate; 2-Oxopropanoic acid; Pyroracemic acid + Pyridoxamine phosphate; Pyridoxamine 5-phosphate; Pyridoxamine 5'-phosphate  (cytoplasm)

174. 4-hydroxy-2-oxoglutarate aldolase, EC 4.1.3.16
   Pyruvate; Pyruvic acid; 2-Oxopropanoate; 2-Oxopropanoic acid; Pyroracemic acid + Glyoxylate; Glyoxalate; Glyoxylic acid ⇌ 4-Hydroxy-2-oxoglutarate; 4-Hydroxy-2-oxoglutaric acid  (cytoplasm)
   Genes: Q00384

175. acetolactate synthase I/II/III large AND small subunit, EC 2.2.1.6
   Pyruvate; Pyruvic acid; 2-Oxopropanoate; 2-Oxopropanoic acid; Pyroracemic acid + 2-(alpha-Hydroxyethyl)thiamine diphosphate; 2-Hydroxyethyl-ThPP → Thiamin diphosphate; Thiamine diphosphate; Thiamin pyrophosphate; TPP; ThPP + 4 H+;Hydron + 2-Acetolactate  (cytoplasm)
   Genes: Q5NPP9 and Q5NNE7 and Q5NNE6

176. nucleoside-triphosphatase, EC 3.6.1.15
   H2O;Water + Thiamin diphosphate; Thiamine diphosphate; Thiamin pyrophosphate; TPP; ThPP → ADP; Adenosine 5'-diphosphate + Orthophosphate; Phosphate; Phosphoric acid; Orthophosphoric acid + Thiamin monophosphate; Thiamine monophosphate; Thiamin phosphate; Thiamine phosphate; TMP  (cytoplasm)

177. adenosylmethionine decarboxylase, EC 4.1.1.50
   S-Adenosyl-L-methionine; S-Adenosylmethionine; AdoMet; SAM + H+;Hydron → CO2; Carbon dioxide + S-Adenosylmethioninamine; (5-Deoxy-5-adenosyl)(3-aminopropyl)methylsulfonium; (5-Deoxy-5-adenosyl)(3-aminopropyl)methylsulfonium cation; S-Adenosyl-(5')-3-methylthiopropylamine; S-Adenosyl 3-(methylthio)propylamine; Decarboxy-AdoMet  (cytoplasm)

178. spermidine synthase, EC 2.5.1.16
   Putrescine; 1,4-Butanediamine; 1,4-Diaminobutane; Tetramethylenediamine; Butane-1,4-diamine + S-Adenosylmethioninamine; (5-Deoxy-5-adenosyl)(3-aminopropyl)methylsulfonium; (5-Deoxy-5-adenosyl)(3-aminopropyl)methylsulfonium cation; S-Adenosyl-(5')-3-methylthiopropylamine; S-Adenosyl 3-(methylthio)propylamine; Decarboxy-AdoMet → H+;Hydron + 5'-Methylthioadenosine; Methylthioadenosine; S-Methyl-5'-thioadenosine; 5-Methylthioadenosine; 5'-Deoxy-5'-(methylthio)adenosine; Thiomethyladenosine; MTA + Spermidine; N-(3-Aminopropyl)-1,4-butane-diamine  (cytoplasm)

179. methylthioribose kinase, EC 2.7.1.100
   ATP; Adenosine 5'-triphosphate + H+;Hydron + 5-Methylthio-D-ribose; S-Methyl-5-thio-D-ribose → ADP; Adenosine 5'-diphosphate + S-Methyl-5-thio-D-ribose 1-phosphate; S-Methyl-5-thio-alpha-D-ribose 1-phosphate; S-Methyl-5-thio-5-deoxy-D-ribose 1-phosphate  (cytoplasm)

180. aldose-ketose-isomerase, EC 5.3.1.23
   S-Methyl-5-thio-D-ribose 1-phosphate; S-Methyl-5-thio-alpha-D-ribose 1-phosphate; S-Methyl-5-thio-5-deoxy-D-ribose 1-phosphate ⇌ S-Methyl-5-thio-D-ribulose 1-phosphate  (cytoplasm)

181. methylthioribulose 1-phosphate dehydratase, EC 4.2.1.109
   S-Methyl-5-thio-D-ribulose 1-phosphate → H2O;Water + 2 H+;Hydron + 2,3-Diketo-5-methylthiopentyl-1-phosphate; 5-(Methylthio)-2,3-dioxopentyl phosphate  (cytoplasm)

182. Glycerophosphodiester phosphodiesterase (Glycerophosphoglycerol), EC 3.1.4.46
   H2O;Water + Glycerophosphoglycerol → H+;Hydron + sn-Glycerol 3-phosphate; Glycerophosphoric acid; D-Glycerol 1-phosphate + Glycerol; Glycerin; 1,2,3-Trihydroxypropane; 1,2,3-Propanetriol  (cytoplasm)

183. N-carbamoylputrescine amidase, EC 3.5.1.53
   H2O;Water + 2 H+;Hydron + N-Carbamoylputrescine → CO2; Carbon dioxide + Ammonia; NH3 + Putrescine; 1,4-Butanediamine; 1,4-Diaminobutane; Tetramethylenediamine; Butane-1,4-diamine  (cytoplasm)
   Genes: H2VFM5

184. ornithine cyclodeaminase, EC 4.3.1.12
   L-Ornithine; (S)-2,5-Diaminovaleric acid; (S)-2,5-Diaminopentanoic acid; (S)-2,5-Diaminopentanoate ⇌ Ammonia; NH3 + L-Proline; 2-Pyrrolidinecarboxylic acid  (cytoplasm)

185. 7-cyano-7-deazaguanine synthase, EC 6.3.4.20
   ATP; Adenosine 5'-triphosphate + Ammonia; NH3 + 7-Carboxy-7-carbaguanine; 7-Carboxy-7-deazaguanine → H2O;Water + ADP; Adenosine 5'-diphosphate + Orthophosphate; Phosphate; Phosphoric acid; Orthophosphoric acid + H+;Hydron + 7-Cyano-7-carbaguanine; 7-Cyano-7-deazaguanine  (cytoplasm)
   Genes: Q5NNR3

186. dGTPase, EC 3.1.5.1
   H2O;Water + dGTP; 2'-Deoxyguanosine 5'-triphosphate; Deoxyguanosine 5'-triphosphate; Deoxyguanosine triphosphate → Deoxyguanosine; 2'-Deoxyguanosine + Triphosphate; Triphosphoric acid; Tripolyphosphate; Inorganic triphosphate  (cytoplasm)
   Genes: Q9RNN5 or Q5NMF1

187. nucleoside-triphosphate pyrophosphatase or ATP diphosphatase, EC 3.6.1.19, 3.6.1.8
   H2O;Water + GTP; Guanosine 5'-triphosphate → Diphosphate; Diphosphoric acid; Pyrophosphate; Pyrophosphoric acid; PPi + H+;Hydron + GMP; Guanosine 5'-phosphate; Guanosine monophosphate; Guanosine 5'-monophosphate; Guanylic acid  (cytoplasm)
   Genes: Q5NNJ1

188. S-adenosylmethionine, EC 2.5.1.6
   H2O;Water + ATP; Adenosine 5'-triphosphate + H+;Hydron + L-Selenomethionine → Orthophosphate; Phosphate; Phosphoric acid; Orthophosphoric acid + Diphosphate; Diphosphoric acid; Pyrophosphate; Pyrophosphoric acid; PPi + Se-Adenosylselenomethionine  (cytoplasm)
   Genes: Q5NQV7

189. adenylylsulfate kinase, EC 2.7.1.25
   ATP; Adenosine 5'-triphosphate + H+;Hydron + Adenylylselenate; Adenosine-5'-phosphoselenate → ADP; Adenosine 5'-diphosphate + 3'-Phosphoadenylylselenate; 3'-Phosphoadenosine-5'-phosphoselenate  (cytoplasm)
   Genes: Q5NRM7

190. nitrilase, EC 3.5.5.1
   2 H2O;Water + H+;Hydron + alpha-Aminopropiononitrile → Ammonia; NH3 + L-Alanine; L-2-Aminopropionic acid; L-alpha-Alanine  (cytoplasm)
   Genes: Q5NN79

191. nitrilase, EC 3.5.5.1
   2 H2O;Water + Phenylacetonitrile; Benzyl cyanide ⇌ Ammonia; NH3 + Phenylacetic acid; Benzylformic acid; Phenylacetate; Benzeneacetic acid  (cytoplasm)
   Genes: Q5NN79

192. cytidine deaminase, EC 3.5.4.5
   H2O;Water + H+;Hydron + 5'-Deoxy-5-fluorocytidine ⇌ Ammonia; NH3 + 5'-Deoxy-5-fluorouridine; Doxifluridine  (cytoplasm)
   Genes: Q5NP72

193. 8-amino-7-oxononanoate synthase, EC 2.3.1.47
   L-Alanine; L-2-Aminopropionic acid; L-alpha-Alanine + 6-Carboxyhexanoyl-CoA; Pimeloyl-CoA → CoA; Coenzyme A; CoA-SH + CO2; Carbon dioxide + 4 H+;Hydron + 8-Amino-7-oxononanoate; 8-Amino-7-oxononanoic acid; 7-Keto-8-aminopelargonic acid; KAPA  (cytoplasm)
   Genes: Q5NL69

194. maltose O-acetyltransferase, EC 2.3.1.79
   Acetyl-CoA; Acetyl coenzyme A + Maltose; Malt sugar; alpha-D-Glucopyranosyl-(1->4)-D-glucopyranose ⇌ CoA; Coenzyme A; CoA-SH + Acetyl-maltose; 6-O-Acetyl-alpha-D-glucopyranosyl-(1->4)-D-glucose  (cytoplasm)
   Genes: Q5NLI0

195. 4-hydroxythreonine-4-phosphate dehydrogenase, EC 1.1.1.262
   NAD+; NAD; Nicotinamide adenine dinucleotide; DPN; Diphosphopyridine nucleotide; Nadide; beta-NAD+ + H+;Hydron + O-Phospho-4-hydroxy-L-threonine; 4-(Phosphonooxy)-threonine; 4-(Phosphonooxy)-L-threonine → NADH; DPNH; Reduced nicotinamide adenine dinucleotide + CO2; Carbon dioxide + 3-Amino-2-oxopropyl phosphate; 1-Amino-3-(phosphohydroxy)propan-2-one  (cytoplasm)
   Genes: Q5NMX3

196. gluconate 5-dehydrogenase, EC 1.1.1.69
   NAD+; NAD; Nicotinamide adenine dinucleotide; DPN; Diphosphopyridine nucleotide; Nadide; beta-NAD+ + D-Gluconic acid; D-Gluconate; D-gluco-Hexonic acid ⇌ NADH; DPNH; Reduced nicotinamide adenine dinucleotide + H+;Hydron + 5-Dehydro-D-gluconate; 5-Dehydrogluconate  (cytoplasm)

197. L-idonate 5-dehydrogenase, EC 1.1.1.264, 1.1.1.363
   NAD+; NAD; Nicotinamide adenine dinucleotide; DPN; Diphosphopyridine nucleotide; Nadide; beta-NAD+ + L-Idonate ⇌ NADH; DPNH; Reduced nicotinamide adenine dinucleotide + H+;Hydron + 5-Dehydro-D-gluconate; 5-Dehydrogluconate  (cytoplasm)

198. vanillate monooxygenase, EC 1.14.13.82
   NADH; DPNH; Reduced nicotinamide adenine dinucleotide + Oxygen; + H+;Hydron + Vanillate; Vanillic acid; 4-Hydroxy-3-methoxybenzoate; 4-Hydroxy-3-methoxybenzoic acid → H2O;Water + NAD+; NAD; Nicotinamide adenine dinucleotide; DPN; Diphosphopyridine nucleotide; Nadide; beta-NAD+ + Formaldehyde; Methanal; Oxomethane; Oxomethylene; Methylene oxide; Formalin + 3,4-Dihydroxybenzoate; 3,4-Dihydroxybenzoic acid; Protocatechuate; Protocatechuic acid  (cytoplasm)
   Genes: Q5NQC5

199. nucleoside-triphosphate pyrophosphatase, EC 3.6.1.19
   H2O;Water + dGTP; 2'-Deoxyguanosine 5'-triphosphate; Deoxyguanosine 5'-triphosphate; Deoxyguanosine triphosphate → Diphosphate; Diphosphoric acid; Pyrophosphate; Pyrophosphoric acid; PPi + H+;Hydron + dGMP; 2'-Deoxyguanosine 5'-monophosphate; 2'-Deoxyguanosine 5'-phosphate; Deoxyguanylic acid; Deoxyguanosine monophosphate  (cytoplasm)
   Genes: Q5NNJ1

200. malonyl-CoA O-methyltransferase, EC 2.1.1.197
   S-Adenosyl-L-methionine; S-Adenosylmethionine; AdoMet; SAM + H+;Hydron + Malonyl-[acyl-carrier protein]; Malonyl-[acp] → S-Adenosyl-L-homocysteine; S-Adenosylhomocysteine + Malonyl-[acp] methyl ester; Malonyl-[acyl-carrier protein] methyl ester  (cytoplasm)
   Genes: Q5NL71

201. 3-oxoacyl-[acyl-carrier-protein] synthase II, EC 2.3.1.179
   Malonyl-[acyl-carrier protein]; Malonyl-[acp] + Malonyl-[acp] methyl ester; Malonyl-[acyl-carrier protein] methyl ester → CO2; Carbon dioxide + Acyl-carrier protein; ACP; [Acyl-carrier protein]; Holo-[acyl-carrier protein] + 3-Ketoglutaryl-[acp] methyl ester; 3-Ketoglutaryl-[acyl-carrier protein] methyl ester  (cytoplasm)
   Genes: Q5NN08

202. acetyl-CoA carboxytransferase, EC 2.1.3.15
   Acetyl-CoA; Acetyl coenzyme A + H+;Hydron + Carboxybiotin-carboxyl-carrier protein;[Biotin carboxyl-carrier protein]-carboxybiotin-N6-L-lysine;[Biotin carboxyl-carrier protein]-N6-carboxybiotinyl-L-lysine ⇌ Malonyl-CoA; Malonyl coenzyme A + Holo-[carboxylase]; Biotin-carboxyl-carrier protein  (cytoplasm)
   Genes: Q5NPZ8 and Q5NPY2

203. 7-carboxy-7-deazaguanine synthase, EC 4.3.99.3
   H+;Hydron + 6-Carboxy-5,6,7,8-tetrahydropterin; 6-Carboxytetrahydropterin → Ammonia; NH3 + 7-Carboxy-7-carbaguanine; 7-Carboxy-7-deazaguanine  (cytoplasm)

204. cob(I)alamin adenosyltransferase, EC 2.5.1.17
   ATP; Adenosine 5'-triphosphate + H+;Hydron + Cobinamide; Cob(I)inamide → Triphosphate; Triphosphoric acid; Tripolyphosphate; Inorganic triphosphate + Adenosyl cobinamide  (cytoplasm)
   Genes: Q5NME1

205. cob(I)alamin adenosyltransferase, EC 2.5.1.17
   ATP; Adenosine 5'-triphosphate + H+;Hydron + Cob(I)yrinate a,c diamide; Cob(I)yrinate diamide; Cob(I)yrinic acid a,c-diamide → Triphosphate; Triphosphoric acid; Tripolyphosphate; Inorganic triphosphate + Adenosyl cobyrinate a,c diamide; Adenosyl cobyrinate diamide; Adenosylcob(III)yrinic acid a,c-diamide; Adenosylcobyrinic acid a,c-diamide  (cytoplasm)
   Genes: Q5NME1

206. cob(I)alamin adenosyltransferase, EC 2.5.1.17
   ATP; Adenosine 5'-triphosphate + H+;Hydron + Cob(I)alamin; Cbl; Vitamin B12s → Cobamide coenzyme; Adenosylcobalamin; Adenosylcob(III)alamin; Deoxyadenosylcobalamin;Cobamamide; Vitamin B12 coenzyme; 5,6-Dimethylbenzimidazolyl-5-deoxyadenosyl-cobamide; (5'-Deoxy-5'-adenosyl)cobamide coenzyme; (5,6-Dimethylbenzimidazolyl)cobamide coenzyme; alpha-(5,6-Dimethylbenzimidazolyl)cobamide coenzyme; 5'-Deoxy-5'-adenosylcobalamin; 5'-Deoxy-5'-adenosyl vitamin B12; 5'-Deoxy-5'-adenosyl-5,6-dimethylbenzimidazolylcobamide; 5,6-Dimethylbenzimidazolyl-Co-5'-deoxy-5'-adenosylcobamide; Calomide; Cobalamin coenzyme; Coenzyme B12; DMBC coenzyme; Dibencozide; Funacomide + Triphosphate; Triphosphoric acid; Tripolyphosphate; Inorganic triphosphate  (cytoplasm)
   Genes: Q5NME1